hadh, hydroxyacyl-CoA dehydrogenase (Danio rerio)
=================================================

Lipid-related gene in the LIPID MAPS Proteome Database (LMP011837). Gene ID 445121. UniProt Q6DI22.

Synonyms: hadhsc; zgc:86777; wu:fb66a11
GO function: 3-hydroxyacyl-CoA dehydrogenase activity (IEA); NAD+ binding (IEA)
GO process: fatty acid metabolic process (IEA)
Domains: 3-hydroxyacyl-CoA dehydrogenase; 3-hydroxyacyl-CoA dehydrogenase, C-terminal; 3-hydroxyacyl-CoA dehydrogenase, NAD binding; 3-hydroxyacyl-CoA dehydrogenase, conserved site; 6-phosphogluconate dehydrogenase, C-terminal-like; Dehydrogenase, multihelical; NAD(P)-binding domain